Radial spoke complex, ciliiar variant
Organism: Homo sapiens
Complex Portal accession: CPX-8163
Also called: RS1 complex

Mechanochemical signal transducer acting between the central pair of microtubules and dyneins in motile cilia and flagella to modulates the beat frequency, amplitude, and waveform of their movement. The majority of motile cilia and flagella are composed of an array of microtubules, typically arranged in in nine doublet pairs around the central pair (the 9+2 axoneme). Each 96-nm-long axonemal unit contains three radical spokes, RS1, RS2, and RS3 which each maintain a T-shaped morphology

Properties: The radial spoke (RS) is a T-shaped protein complex with a globular head pointing toward the central pair of microtubules and a stalk anchored on each A-tubule of the nine dynein arm-containing peripheral doublet microtubules. The head of the complex consists of Rsph1, Rsph3b, Rsph4a, and Rsph9 with Rsph4a and Rsph9 forming a compact body extending laterally with two long arms of twisted Rsph1 beta-sheets and potentially connecting dorsally via Rsph3b to the RS stalk. The two Rsph1 arms create the stretched-out configuration of the RS head complex and may enlarge the interaction of the RS with the apparatus of the central pair.

Gene Ontology: cilium (GO:0005929); cilium movement (GO:0003341); axoneme (GO:0005930); 9+2 motile cilium (GO:0097729)

Components:
NME5 (Nucleoside diphosphate kinase 5, UniProt P56597)
DNAJB13 (DnaJ homolog subfamily B member 13, UniProt P59910)
RSPH4A (Radial spoke head protein 4 homolog A, UniProt Q5TD94), 2 copies
CYB5D1 (Cytochrome b5 domain-containing protein 1, UniProt Q6P9G0)
RSPH3 (Radial spoke head protein 3 homolog, UniProt Q86UC2), 2 copies
CFAP206 (Cilia- and flagella-associated protein 206, UniProt Q8IYR0)
DYDC1 (DPY30 domain-containing protein 1, UniProt Q8WWB3)
RSPH1 (Radial spoke head 1 homolog, UniProt Q8WYR4), 2 copies
ROPN1L (Ropporin-1-like protein, UniProt Q96C74)
DYNLL2 (Dynein light chain 2, cytoplasmic, UniProt Q96FJ2)
RSPH9 (Radial spoke head protein 9 homolog, UniProt Q9H1X1), 2 copies
RSPH14 (Radial spoke head 14 homolog, UniProt Q9UHP6)

Disease: A rare, genetically heterogeneous, primarily respiratory disorder characterized by chronic upper and lower respiratory tract disease. Approximately half of PCD patients have an organ laterality defect (situs inversus totalis or situs ambiguus/heterotaxy). [MONDO:0016575]
hu.MAP: huMAP3_02925.1, huMAP3_04375.1, huMAP3_04921.1
Evidence: biological system reconstruction evidence based on inference from background scientific knowledge used in manual assertion (ECO:0005547)
References: PMID 25473808, PMID 34871179, PMID 36417862, PMID 33852348, PMID 23993197